Regulon: RTG3 regulon
Organism: Candida albicans SC5314
Source: YEASTRACT+ (part 1 of 4)
Targets: 5338 genes: 0 with DNA binding evidence, 5338 with expression evidence, 0 with both
Sign: positive means that the factor raises the gene's expression
Systematic name: C1_10990C_A
Product: Rtg3p

RT-PCR - wt vs TF mutant (indirect evidence; PMID 28574606). Strain SC5314. Condition: Oxidative stress (0.4 mM H2O2, 10 min) during LacYNB medium (lactate) growth. Genes positively regulated (1):
CAT1

RT-PCR - wt vs TF mutant (indirect evidence; PMID 28574606). Strain BWP17. Condition: Oxidative stress (0.4 mM H2O2 for 10 min in minimal medium with lactate). Genes positively regulated (1):
CAT1

RT-PCR - wt vs TF mutant (indirect evidence; PMID 28574606). Strain SC5314. Condition: Nitrosative stress (5 mM NaNO2, 10 min) during GYNB medium (glucose) growth. Genes positively regulated (1):
CTA4

RT-PCR - wt vs TF mutant (indirect evidence; PMID 28574606). Strain SC5314. Condition: Nitrosative stress (5 mM NaNO2, 10 min) during LacYNB medium (lactate) growth. Genes positively regulated (1):
CTA4

RT-PCR - wt vs TF mutant (indirect evidence; PMID 28574606). Strain BWP17. Condition: Nitrosative stress (5 mM NaNO2 for 10 min in minimal medium with lactate). Genes positively regulated (1):
CTA4

RT-PCR - wt vs TF mutant (indirect evidence; PMID 28574606). Strain BWP17. Condition: Nitrosative stress (5 mM NaNO2 for 10 min in minimal medium). Genes positively regulated (1):
CTA4

RT-PCR - wt vs TF mutant (indirect evidence; PMID 28574606). Strain SC5314. Condition: Cationic stress (1 M NaCl, 10 min) during LacYNB (lactate) growth. Genes positively regulated (2):
HOG1, YPD1

RT-PCR - wt vs TF mutant (indirect evidence; PMID 28574606). Strain SC5314. Condition: LacYNB medium (Lactate) growth. Genes positively regulated (3):
HOG1, SSK2, YPD1

RT-PCR - wt vs TF mutant (indirect evidence; PMID 28574606). Strain BWP17. Condition: Cationic stress (1 M NaCl for 10 min in minimal medium with lactate). Genes positively regulated (2):
HOG1, YPD1

RT-PCR - wt vs TF mutant (indirect evidence; PMID 28574606). Strain BWP17. Condition: Lactate (minimal medium growth). Genes positively regulated (3):
HOG1, SSK2, YPD1

RT-PCR - wt vs TF mutant (indirect evidence; PMID 31400863). Strain BWP17. Condition: Control, YPD, 30.C. Genes positively regulated (1):
CR_01280C_A

RNA-seq - wt vs TF mutant (indirect evidence; PMID 31968241). Strain SN250. Condition: Caffeine stress for 2h. Genes negatively regulated (1):
C2_10730W_A

RNA-seq - wt vs TF mutant (indirect evidence; PMID 31968241). Strain SN250. Condition: Caffeine stress for 2h. Genes positively regulated (2):
C6_04400W_A, C1_02560W_A

RNA-seq - wt vs TF mutant (indirect evidence; PMID 31968241). Strain SN250. Condition: Myriocin stress for 2h. Genes negatively regulated (1):
C6_01260W_A

RNA-seq - wt vs TF mutant (indirect evidence; PMID 31968241). Strain SN250. Condition: Myriocin stress for 2h. Genes positively regulated (1):
C6_02080W_A

RNA-seq analysis - WT vs TF Deletion (indirect evidence; Chow 2019, PMID 31053593). Strain PC538. Condition: Grown in YEP-Gal (2% agar) solid medium for 24 h. Transcription factor gene deletion. Genes negatively regulated (404):
AAF1, ADH5, AHP1, AKL1, AMS1, ANB1, APE2, APG7, APL2, APL4, ARA1, ARC15, ARC19, ARE2, ARG4, ASG7, ASK1, ATF1, ATG1, ATG15, ATG9, AUT7, BBC1, BCY1, BDF1,
BMH1, BUD5, C1_00660C_A, GEM1, HOT1, C1_03330C_A, C1_04560W_A, C1_04980C_A, C1_05370C_A, C1_05830W_A, C1_07850C_A, OSH2, YPK1, C1_09980C_A, C1_10910C_A, C1_10920W_A, C1_11930W_A, APL1, RPN11, C2_00230W_A, C2_00390C_A, C2_00740C_A, RSC4, ENT2, C2_02150C_A,
ZRC1, C2_03420C_A, SNF6, C2_04620W_A, C2_05850C_A, C2_06430C_A, C2_09710C_A, MIG2, C3_00340W_A, C3_00830C_A, C3_01150C_A, NSG2, C3_03670W_A, C3_04800C_A, C3_05150W_A, C3_05300C_A, C3_05680W_A, C3_05850W_A, C3_06040W_A, C3_06350W_A, RAD4, C4_01300W_A, TAP42, PRE7, C4_02570C_A,
CAC1, C4_02860W_A, C4_02960W_A, C4_03150W_A, C4_03810W_A, C4_04120C_A, C4_04270W_A, C4_05440C_A, C4_06810C_A, C5_00790C_A, INP54, C5_02500C_A, C5_04640C_A, C6_00240C_A, C6_00310W_A, AIP5, C6_01850W_A, C6_03600C_A, C6_04120C_A, C7_00910C_A, C7_01190W_A, C7_01720W_A, SSQ1, ENV7, CBF1,
CCS1, CDA2, CDC15, CDC3, CDC39, CDC5, CDC55, CEF1, CFL11, CHC1, CHK1, CHS5, CIP1, CLB4, CLC1, CMK1, COG4, CRH11, CRZ1, CAB3, CR_01170W_A, CR_02970C_A, CR_03220C_A, CR_05440W_A, HRD1,
CR_06680C_A, CR_08550W_A, CR_09100C_A, CR_09350C_A, CR_10020C_A, VPS3, CSH1, CUE5, CUP9, CYP1, CZF1, DAD1, DAK2, DAP1, DBF4, DCP2, DDR48, DEF1, DIT1, DNA2, DOA1, DOA4, DOT1, DSE1, DSL1,
DUR3, ECM22, ECM38, EFH1, EMP46, ENG1, ENT3, ERG1, ERG11, ERG13, ERG20, ERG26, ERG27, ERG28, ERG5, ERG9, EXO70, FBP1, FCY21, GAD1, GAL10, GAL7, GCN5, GCS1, GCY1,
GDB1, GIN1, GLC3, GLE1, GLO2, GLO3, GND1, GOR1, GPA2, GPH1, GRE2, GRE3, GRF10, GTT1, HAP2, HEM13, HEM14, HFL1, HGT3, HHO1, HHT1, HHT2, HIS4, HMG1, HMO1,
HMS1, HMX1, BIO5, HOF1, HOM2, HPC2, HSE1, HSP31, HSP70, HSP78, HTA1, HXK1, HYM1, ICL1, IML2, INT1, IPK2, ISN1, KAR3, KAR9, KCS1, KEM1, KIP1, KIP4, KIS1,
KSP1, KTR4, LAC1, MAC1, MBP1, MCM1, MCR1, MDH1, MDR1, MED17, MET14, MET15, MET6, MIT1, MKK2, MLH3, MLP1, MLS1, MNL1, MNN14, MNN4, MNT4, MP65, MPS1, MRE11,
MRP8, MRR1, MSN4, MYO5, NGG1, NPL4, NPR1, NPT1, NRG1, NRG2, NTH1, OCH1, OLE1, OPI1, OPT1, OPT2, OXR1, PBS2, PCK1, PCL1, PDE1, PDR16, PDX3, PEP12, PEP3,
PEX22, PEX3, PEX5, PFK26, PGA1, PGA48, PGM2, PHO23, PHO85, PHR1, PIL1, PKC1, PKH2, PKH3, PLB2, PLD1, PMS1, PNC1, POB3, PPE1, PRB1, PRI2, PRP22, PRP45, PRR2,
PRX1, PSD2, PSP1, PTH1, PTK2, PTP1, QDR2, RAD52, RAD53, RAP1, RCK2, REG1, REV3, RGS2, RIB5, RIM101, RIM20, RIM8, ROB1, RPN1, RPN4, RPN5, RPN6, RPR2, RRN3,
RSN1, RSP5, SAC3, SAC6, SBP1, SCW11, SDS22, SDS24, SEC15, SEC22, SEC34, SEC8, SEC9, SET2, SET3, SET6, SFC1, SHP1, SIP5, SKN1, SLA1, KER1, SMC5, SNF1, SNF7,
SNT1, SOD1, SPT23, SPT6, SRD1, SRR1, SSK1, SSN6, STB3, STB5, STE11, STE13, STF2, STP2, SWI1, SWI6, SYS3, TAF145, TAL1, TCO89, TFC4, TFG1, TFS1, THI4, THI6,
TIP20, TPD3, TPK2, TPO2, TPO3, TPS1, TPS2, TRX2, TTR1, TUS1, UBA1, UBP13, UGA1, UGA3, UGP1, UPC2, VAC7, VID27, VPS13, VPS17, VPS21, VPS35, VPS70, WSC4, YAK1,
YHB1, YKT6, YOR1, YOX1

RNA-seq analysis - WT vs TF Deletion (indirect evidence; Chow 2019, PMID 31053593). Strain PC538. Condition: Grown in YEP-Gal (2% agar) solid medium for 24 h. Transcription factor gene deletion. Genes positively regulated (631):
AAT1, AAT21, ACH1, ACO1, ACO2, ACP1, ACS1, ACT1, ADE1, ADE12, ADE13, ADE17, ADE4, ADE6, ADH1, ADH2, ADH3, ADO1, ADR1, AFG1, AGA1, AGP2, ALD6, ALG6, ALG7,
ALO1, AMN1, ANT1, APT1, AQY1, ARF1, ARF2, ARG3, ARG8, ARL1, ARO10, ARO4, ARO9, ARX1, ASC1, ASN1, ATM1, ATO2, ATP1, ATP14, ATP16, ATP17, ATP18, ATP19, ATP2,
ATP20, ATP3, ATP4, ATP5, ATP7, ATS1, AUR1, BAT21, BGL2, BIO2, BMT6, C1_00210C_A, TSC13, C1_01160C_A, C1_01400C_A, C1_01530C_A, C1_02270C_A, C1_03370W_A, C1_03440C_A, C1_04970W_A, C1_05120W_A, C1_05630C_A, C1_05720W_A, C1_06480C_A, C1_06860W_A,
C1_07630W_A, C1_08110W_A, C1_08970W_A, C1_09440W_A, C1_10470W_A, C1_10620W_A, C1_10730W_A, C1_11160C_A, C1_11510C_A, C1_11880W_A, C1_12680W_A, C1_13280C_A, C1_13330C_A, C1_13690C_A, C1_14090W_A, C2_01060C_A, C2_01070W_A, C2_01740C_A, C2_01860C_A, C2_02270C_A, C2_02540W_A, C2_04790C_A, OSH4, ZTA1, C2_07430C_A,
C2_09290W_A, C2_09910C_A, C2_10670W_A, C2_10860C_A, C3_00170C_A, C3_01850W_A, PMP3, C3_02030W_A, C3_02040C_A, C3_02180C_A, SNU13, C3_05120C_A, C3_06050C_A, C3_06240C_A, C3_06560W_A, C3_06760W_A, C3_07130W_A, C3_07390C_A, C4_00330C_A, C4_00690C_A, C4_01090C_A, C4_01820C_A, GPI14, C4_03040W_A, C4_03460C_A,
C4_04180C_A, C4_04810C_A, C4_04820C_A, HUB1, C4_05080C_A, C4_05640C_A, C4_06680C_A, C5_00280C_A, DNF2, C5_00820W_A, C5_00920W_A, C5_01050C_A, C5_01170W_A, C5_01420W_A, C5_02040W_A, C5_03290C_A, C5_04530W_A, SPT4, C5_04860C_A, C5_05020C_A, COR1, C6_00550W_A, C6_01040C_A, C6_01120C_A, PMP1,
C6_01890C_A, C6_01980C_A, C6_02190C_A, C6_02480W_A, C6_03730C_A, C6_04250W_A, C7_00150W_A, C7_00330C_A, C7_01600W_A, C7_01940C_A, C7_02120C_A, C7_02610C_A, C7_03000C_A, C7_04140C_A, CAK1, CAR1, CAR2, CAT2, CCP1, CCW14, CDC42, CDS1, CEF3, CEK2, CHO1,
CHS4, CHS7, CIC1, CIT1, CLG1, COX13, COX15, COX17, COX19, COX4, COX5, COX6, COX7, COX8, COX9, CPA1, CPH1, CPR3, CPY1, CRC1, CR_00490W_A, VHR1, CR_00990W_A, CR_02690W_A, MRP21,
CR_03110W_A, CR_03430W_A, CR_03950W_A, CR_04170W_A, CR_04280C_A, CR_05480W_A, CR_05550C_A, CR_05700C_A, CR_07080W_A, CR_08640C_A, CR_09740W_A, CR_10170C_A, CR_10460W_A, CR_10600C_A, CR_10610C_A, BPL1, CSH3, CTN1, CTN3, CTR1, CTR2, CUP5, CYS3, CYS4, CYT1,
DED1, DED81, DIE2, DIP2, DIP5, DLD1, DPM1, DPP1, DUG3, EAF6, ECI1, ECM1, ECM15, ECM33, EFB1, EFT2, EGD1, EGD2, EHD3, EIF4E, EMP70, ENA2, ENO1, EPL1, ERF1,
ERG2, ERG4, ERO1, ERV1, ERV29, ERV46, EST3, ETR1, FAA2, FAL1, FAR1, FBA1, FCA1, FLC2, FMP27, FMP45, FOX2, FRE3, FRP3, FTR1, FUM12, FUN31, FUR1, FUR4, FYV5,
GAR1, GAT1, GCD7, GCN1, GCN4, GDA1, GDH2, GDH3, GDT1, GFA1, GIS2, GLN1, GLY1, GNP1, GPD2, GPI2, GRS1, GRX3, GSC1, GSP1, GUA1, GUK1, GUT1, GUT2, HAM1,
HAS1, HEM1, HGT7, HGT8, HIP1, HIS3, HNM1, HNT1, HOM6, HPA2, HSP12, HSP30, HSP60, HTS1, HXK2, IDH1, IDH2, IDP1, ILV1, ILV5, ILV6, IMH3, IRA2, ISC1, ISU1,
KGD2, KRE1, KRE6, KRE9, KTI12, KTR2, LAP3, LEU2, LEU4, LHP1, LSC1, LSC2, LTP1, LTV1, LYP1, LYS1, LYS12, LYS4, LYS9, MAE1, MAK5, MAM33, MED21, MET2, MET8,
MFG1, MIR1, MIS11, C5_01700W_A, MRPL19, MRPL33, MRPL40, MRPL6, MRPS9, MRT4, MSB2, MSI3, MSM1, MSS51, MTO1, MVD, NAG1, NAR1, NAT5, NDE1, NHP2, NIP7, NMD3, NOC4, NOG1,
NOP1, NOP10, NOP13, NOP15, NOP5, NRP1, NSA2, NTF2, OPI3, PAM16, PAM18, PDA1, PDB1, PDE2, PDR17, PES1, PET9, PEX11, PEX17, PEX2, PFY1, PGA4, PGA6, PGK1, PHO13,
PHO84, PHO86, PHO87, PHO89, PIR1, PIR32, PLB1, PMT2, PMT4, POR1, POT1, POX1, PRS1, PRS5, PTR2, PUF3, PUT1, PUT4, PWP1, PXA1, QCR2, QCR8, QCR9, QDR3, RAD51,
RAS1, RAX1, RAX2, RBE1, RCH1, RCL1, RHB1, RHR2, RIB4, RIM21, RIP1, RIX7, RKI1, RLP24, RMT2, RNA1, RPA12, RPA135, RPA190, RPA34, RPB8, RPC10, RPC11, RPC19, RPC40,
RPG1A, RPL10, RPL10A, RPL11, RPL13, RPL14, RPL16A, RPL17B, RPL18, RPL19A, RPL20B, RPL21A, RPL23A, RPL24A, RPL25, RPL27A, RPL28, RPL29, RPL3, RPL30, RPL32, RPL37B, RPL38, RPL39, RPL40B,
RPL43A, RPL4B, RPL5, RPL8B, RPL9B, RPM2, RPO26, RPP0, RPP1A, RPP1B, RPP2A, RPP2B, RPS1, RPS12, RPS13, RPS14B, RPS15, RPS16A, RPS17B, RPS18, RPS19A, RPS21, RPS21B, RPS22A, RPS23A,
RPS24, RPS25B, RPS26A, RPS27, RPS27A, RPS28B, RPS3, RPS4A, RPS5, RPS6A, RPS7A, RPS8A, RPS9B, RRD1, RRP42, RRS1, RTG3, SAH1, SCR1, SCT2, SCW4, SDA1, SDH1, SDH12, SDH2,
SDH4, SEC14, SEC23, SEC62, SEF1, SEN2, SEO1, SER1, SFH5, SHA3, SIM1, SLC1, SMF12, SMF3, SMM1, SNL1, SOF1, SOL1, SPB1, SPE1, SPE3, SPF1, SPL1, SPO1, SRP40,
SSB1, SSC1, SSH1, SSU1, SSZ1, STE2, STE24, STE4, SUI1, SUI2, SUI3, SUR2, SYG1, TDH3, TEC1, TEF1, TEF2, TEF4, TES1, THR1, THR4, TIF, TIF11, TIF3, TIF5,
TIM10, TIM12, TIM17, TIM23, TIM8, TIM9, TIP1, TKL1, TMA19, TNA1, TOM20, TOM22, TOM40, TPM2, TPO4, TRP1, TRP4, TRP5, TRR1, TSR2, TUF1, UBI3, URA1, URA2, URA3,
URA4, URA5, URA6, URA7, USO5, UTP15, UTP20, UTP4, UTP5, UTP8, UTP9, UTR2, VCX1, VMA11, VTC4, WAL1, WRS1, WSC1, WSC2, XOG1, YAH1, YDJ1, YHM2, YMC1, YMX6,
YPD1, YPS7, YST1, YTM1, ZRT101, ZUO1

RNA-seq analysis - WT vs TF Deletion (indirect evidence; PMID 31968241). Strain SN152. Condition: Grown in liquid YPD medium at 37°C for 2 hours. Transcription factor gene deletion. Genes negatively regulated (1482):
AAF1, AAP1, AAT21, ABP1, ACC1, ACE2, ACH1, ACO1, ACS1, ACS2, ACT1, ADH1, AFG1, AGT1, AFT2, AGE1, AGM1, AGO1, AGP2, AGP3, AHP1, AHR1, AKL1, ALD5, ALD6,
ALK2, ALK8, ALP1, ALS1, ALS3, ALS7, AMN1, AMO1, AMS1, ANT1, AOX1, APC1, APE2, APE3, APG7, APL5, APR1, APS3, APT1, AQY1, ARE2, ARG1, ARG5,6, ARH2, ARO8,
ARO9, ARP2, ARP8, ARR3, ASH1, ASM3, ASR1, ATC1, ATF1, ATO1, ATO2, ATO5, ATP16, ATS1, AUR1, BAT22, BBC1, BCR1, BCY1, BDF1, BFR1, BGL2, BIG1, BIO2, BLM3,
BLP1, BMT3, BMT8, BNI1, BOI2, BPH1, BRG1, BTS1, BUB2, BUL1, C1_00090W_A, C1_00190C_A, C1_00210C_A, C1_00320W_A, C1_00330C_A, C1_00420W_A, ATG18, C1_00510W_A, C1_00630W_A, C1_00660C_A, C1_00830W_A, C1_01040W_A, C1_01190C_A, C1_01210W_A, C1_01290C_A,
C1_01300W_A, C1_01340C_A, C1_01360C_A, C1_01400C_A, C1_01630W_A, C1_01720C_A, C1_01750W_A, C1_01840C_A, C1_01890C_A, C1_02000W_A, C1_02040C_A, C1_02060W_A, ATG5, C1_02210W_A, C1_02220C_A, C1_02740C_A, C1_02760W_A, C1_02780W_A, C1_02800W_A, C1_02960C_A, C1_03140W_A, C1_03150C_A, C1_03330C_A, C1_03490W_A, C1_03510C_A,
C1_03600W_A, C1_03720C_A, C1_03990W_A, RPN13, C1_04350C_A, C1_04430C_A, C1_04460C_A, C1_04470C_A, C1_04560W_A, C1_04640W_A, C1_04700C_A, C1_04780C_A, C1_04910C_A, C1_04930C_A, C1_04960C_A, C1_05010C_A, C1_05480C_A, C1_05670W_A, C1_05900W_A, C1_05920W_A, C1_05950C_A, C1_06160W_A, C1_06220C_A, C1_06340W_A, C1_06390W_A,
C1_06510C_A, C1_06600W_A, C1_06700W_A, C1_06910C_A, C1_06980C_A, C1_07040C_A, RTT102, C1_07390W_A, C1_07440W_A, C1_07660W_A, C1_07980C_A, OSH2, YPK1, C1_08680C_A, C1_08770W_A, C1_08800W_A, C1_08840W_A, C1_08900W_A, C1_09060C_A, C1_09310C_A, C1_09340C_A, C1_09650W_A, C1_09770W_A, CUB1, C1_10140C_A,
C1_10230C_A, C1_10240C_A, C1_10310W_A, C1_10320W_A, C1_10350C_A, C1_10360C_A, C1_10410W_A, C1_10500W_A, C1_10560C_A, TCB1, C1_10730W_A, C1_10820C_A, C1_11150W_A, C1_11200W_A, C1_11270W_A, C1_11510C_A, C1_11530C_A, C1_11720W_A, C1_11730W_A, C1_11770C_A, C1_11860W_A, C1_11890W_A, C1_11920W_A, C1_11930W_A, C1_11950W_A,
CWP419, C1_12000C_A, C1_12140W_A, C1_12250C_A, C1_12400C_A, C1_12470W_A, MMS2, C1_12710C_A, C1_12740W_A, C1_12860C_A, C1_12930C_A, C1_13250W_A, CGA1, C1_13490C_A, C1_13590W_A, C1_13810W_A, ZMS1, C1_14030W_A, APL1, C1_14050C_A, C1_14060W_A, C1_14080W_A, C1_14270W_A, C1_14320C_A, C1_14350W_A,
C1_14430C_A, C1_14450C_A, RPN11, C1_14470W_A, C1_14500C_A, C1_14630C_A, C2_00060C_A, C2_00350W_A, C2_00510W_A, C2_00540W_A, C2_00590W_A, C2_00630C_A, C2_00640W_A, C2_00690W_A, C2_00860C_A, RPN9, C2_01530C_A, C2_01540W_A, C2_01630W_A, C2_01660C_A, C2_01680C_A, C2_01920C_A, C2_01960C_A, C2_02020W_A, C2_02050C_A,
C2_02190C_A, ZRC1, C2_02360C_A, C2_02390W_A, C2_02520W_A, C2_02550C_A, BNA32, ECS3, C2_02750C_A, C2_02800W_A, C2_02920W_A, BNA31, C2_03020C_A, C2_03110W_A, C2_03140C_A, C2_03170W_A, C2_03210W_A, C2_03290W_A, C2_03570C_A, C2_03630W_A, C2_03760C_A, C2_03910C_A, C2_03970W_A, C2_04080W_A, C2_04090W_A,
C2_04110W_A, C2_04300C_A, CIS303, C2_04410W_A, C2_04440W_A, C2_04450W_A, C2_04480W_A, C2_04490W_A, C2_04500W_A, C2_04620W_A, C2_04750W_A, C2_04830W_A, C2_04850C_A, C2_04870C_A, C2_05170W_A, C2_05330C_A, ECS2, C2_05560W_A, OSH4, C2_05860C_A, C2_06570C_A, C2_06630C_A, C2_06760C_A, C2_06890C_A, C2_06920C_A,
C2_06990W_A, C2_07010W_A, ZTA1, C2_07140W_A, C2_07180W_A, C2_07220W_A, C2_07240C_A, C2_07270W_A, C2_07290W_A, C2_07390C_A, C2_07430C_A, C2_07440C_A, C2_07610C_A, C2_07640W_A, C2_07720C_A, C2_08100W_A, C2_08390W_A, C2_08420W_A, C2_08460C_A, C2_08510W_A, C2_08620W_A, C2_08830W_A, C2_08850C_A, FPK1, C2_08910C_A,
RPN12, C2_08960C_A, C2_08990C_A, C2_09030W_A, C2_09040W_A, C2_09050C_A, C2_09070C_A, C2_09280C_A, C2_09420W_A, RHA1, C2_09480W_A, C2_09560C_A, C2_09590C_A, C2_09620W_A, C2_09650W_A, C2_09670C_A, C2_09710C_A, C2_09780C_A, C2_09810C_A, C2_09820W_A, C2_09860C_A, C2_10020C_A, C2_10050W_A, C2_10070W_A, C2_10130W_A,
ECS1, C2_10160W_A, MIG2, C2_10600W_A, C2_10630W_A, C2_10670W_A, C2_10700C_A, C2_10720C_A, C2_10820C_A, C2_10830W_A, C2_10860C_A, C2_10870W_A, C3_00170C_A, C3_00400C_A, C3_00590W_A, EIS1, C3_00910W_A, C3_01020W_A, C3_01060W_A, C3_01100W_A, C3_01130C_A, C3_01180C_A, C3_01210C_A, C3_01260C_A, C3_01280W_A,
C3_01510W_A, C3_01590W_A, C3_01690W_A, C3_01720C_A, C3_01800C_A, C3_01820W_A, C3_01900C_A, C3_01940C_A, C3_02010C_A, C3_02060W_A, C3_02140C_A, C3_02330C_A, C3_02360C_A, C3_02390W_A, C3_02570W_A, NSG2, C3_02870C_A, C3_02880W_A, C3_02900W_A, C3_02990C_A, C3_03150W_A, DNF1, C3_03370C_A, C3_03410C_A, C3_03460C_A,
C3_03470W_A, C3_03760W_A, C3_04100W_A, C3_04150W_A, C3_04260W_A, C3_04310C_A, C3_04330C_A, C3_04360W_A, C3_04410C_A, C3_04420W_A, C3_04590W_A, C3_04780C_A, C3_04790W_A, C3_04800C_A, C3_04840C_A, C3_04870W_A, C3_04920C_A, C3_04970C_A, C3_05250C_A, C3_05280C_A, C3_05290C_A, C3_05320W_A, C3_05330C_A, C3_05410W_A, C3_05450C_A,
C3_05510W_A, C3_05680W_A, C3_05750C_A, C3_05760W_A, C3_05880C_A, C3_05990C_A, C3_06280W_A, C3_06440W_A, C3_06490W_A, C3_06520C_A, C3_06530W_A, C3_06660C_A, C3_06670C_A, C3_06700C_A, C3_06710W_A, C3_06860C_A, C3_06990W_A, C3_07100C_A, C3_07280C_A, C3_07330W_A, C3_07380W_A, C3_07430W_A, EVP1, C3_07580W_A, C3_07900C_A,
C4_00050W_A, C4_00070C_A, C4_00080C_A, C4_00320C_A, C4_00410W_A, C4_00420C_A, C4_00500W_A, C4_00840W_A, C4_00850C_A, C4_01020C_A, C4_01280C_A, C4_01290W_A, C4_01300W_A, ATG11, C4_01800W_A, C4_01830C_A, C4_01860C_A, C4_01950W_A, C4_02040W_A, C4_02080W_A, C4_02150C_A, C4_02190C_A, C4_02200C_A, C4_02210W_A, C4_02450W_A,
PRE7, C4_02660W_A, C4_02720C_A, C4_02920W_A, C4_02930W_A, C4_03000C_A, MGM1, DNF3, C4_03150W_A, C4_03160C_A, C4_03190W_A, C4_03230C_A, AIF1, C4_03500C_A, C4_03600C_A, C4_03680C_A, C4_04010W_A, C4_04160W_A, C4_04190C_A, C4_04200C_A, C4_04230W_A, C4_04250W_A, OMA1, C4_04560C_A, C4_04800W_A,
C4_04860W_A, PIS1, C4_05250W_A, C4_05390W_A, C4_05440C_A, C4_05590W_A, SEG1, C4_05730W_A, NUM11, C4_06280C_A, C4_06420W_A, C4_06470W_A, C4_06650W_A, C4_06690C_A, C4_06740C_A, C4_06810C_A, C4_06860C_A, C4_07060W_A, BRR2, C4_07220C_A, C5_00040C_A, C5_00080C_A, C5_00170W_A, C5_00250C_A, C5_00400C_A,
C5_00510W_A, UBC13, C5_00600C_A, C5_00750C_A, C5_01070C_A, C5_01230C_A, C5_01300C_A, C5_01350W_A, C5_01880C_A, C5_01980C_A, DOP1, C5_02220C_A, PRE4, SRG1, C5_02400W_A, C5_02500C_A, C5_02510C_A, C5_02520W_A, C5_02640W_A, C5_02690W_A, SPT8, C5_03030W_A, C5_03040W_A, C5_03140C_A, C5_03170C_A,
C5_03430W_A, C5_03480C_A, C5_03510C_A, C5_03520W_A, C5_03770C_A, C5_03870C_A, C5_03960W_A, C5_04180W_A, C5_04260W_A, C5_04300C_A, C5_04350C_A, C5_04360C_A, C5_04420W_A, C5_04690C_A, C5_04870W_A, C5_04920C_A, C5_04950C_A, C5_04960W_A, C5_05200C_A, C5_05210W_A, C5_05360C_A, C5_05440C_A, C5_05460C_A, C6_00080C_A, C6_00730W_A,
C6_00890W_A, C6_01300W_A, C6_02210W_A, C6_03240W_A, C6_03960W_A, C6_04410C_A, C7_00190W_A, C7_01380W_A, C7_01390W_A, C7_01430C_A, C7_02260W_A, C7_02280W_A, C7_02420C_A, C7_02430C_A, C7_02600C_A, C7_02610C_A, C7_02920W_A, C7_03140W_A, C7_03280C_A, C7_03310W_A, C7_04160W_A, CAF16, CAM1, CAN1, CAP1,
CAS4, CAT2, CBK1, CBR1, CCC2, CCH1, CDA2, CDC12, CDC19, CDC21, CDC24, CDC4, CDC48, CDC5, CDG1, CDR1, CDR11, CDR2, CDR3, CDR4, CDS1, CEK1, CFL1, CFL11, CFL2,
CHA1, CHK1, CHO1, CHS1, CHS4, CHS5, CHS8, CHT1, CHT2, CHT3, CHT4, CIT1, CLA4, CLC1, CLG1, CLN3, CNT, COI1, COQ4, COQ6, CPA2, CPH1, CPR3, CPR6, CRH11,
CRP1, CR_00040C_A, CR_00090C_A, CR_00130C_A, CR_00220W_A, CR_00230W_A, CR_00290W_A, CR_00380W_A, CR_00600C_A, VHR1, CR_00750C_A, CAB3, CR_01130W_A, CR_01170W_A, CR_01220W_A, CR_01770C_A, CR_01790C_A, CR_01810C_A, BIO4, BIO3, CR_02100C_A, FRK1, CR_02300C_A, CR_02380C_A, CR_02390W_A,
CR_02780W_A, CR_02800C_A, CR_02930W_A, CR_03260W_A, VHT1, CR_03480W_A, CR_03520C_A, CR_03580C_A, CR_03590C_A, CR_03620C_A, CR_03690W_A, CR_03930C_A, CR_04120C_A, ARP5, CR_04230W_A, CR_04280C_A, CR_04350C_A, CR_04500C_A, CR_04610C_A, CR_04650W_A, INO80, CR_04730W_A, CR_04760C_A, CR_04770C_A, CR_04820W_A,
CR_04850C_A, CR_04860C_A, CR_04870C_A, CR_05200C_A, CR_05210W_A, CR_05330W_A, CR_05370W_A, CR_05450C_A, CR_05460W_A, CR_05750W_A, CR_05880W_A, CR_05980W_A, CR_06020W_A, CR_06070W_A, CR_06090W_A, CR_06250W_A, CR_06260W_A, CR_06270W_A, CR_06290C_A, HRD1, CR_06500C_A, YBH3, CR_06650C_A, CR_06790C_A, CR_06820W_A,
CR_07120C_A, CR_07140C_A, CR_07160C_A, CR_07170W_A, CR_07220C_A, CR_07250C_A, CR_07350W_A, CR_07460C_A, CR_07480W_A, CR_07680C_A, CR_07700W_A, CR_07780W_A, CR_07870W_A, CR_07910C_A, CR_08300C_A, CR_08310C_A, CR_08350W_A, CR_08430W_A, CR_08450C_A, CR_08610W_A, CR_08830W_A, CR_09010C_A, CR_09100C_A, CR_09230C_A, CR_09330C_A,
UBC7, CR_09570W_A, CR_09750C_A, GNP2, CR_10020C_A, CR_10060W_A, CR_10200W_A, CR_10230W_A, CR_10600C_A, CR_10610C_A, CR_10770W_A, CR_10810C_A, CSA1, CSH3, CSO99, CSP1, CSP2, CSR1, CST20, CTA3, CTA8, CTN1, CTN3, CUE5, CUP5,
CYB2, CYK3, CYM1, CYP5, CYS4, DAL1, DAL4, DAL5, DAL9, DAP1, DAP2, DBF2, DBP2, DCK1, DCK2, DCP2, DDI1, DDR48, DED1, DEM1, DES1, DFG5, DHH1, DIP5, DIT2,
DLD1, DOA1, DOA4, DOG1, DOS2, DOT5, DSE1, DUR1,2, DUR3, DUR32, DYN1, EAP1, EBP7, ECE1, ECM15, ECM17, ECM29, ECM3, ECM33, ECM38, ECM4, ECM42, EFG1, EFT2, EHD3,
EHT1, ENA2, ENG1, ENO1, EPL1, ERG1, ERG10, ERG11, ERG24, ERG26, ERG27, ERG28, ERG4, ERG6, ERG7, ERG9, ERO1, ERV29, ESA1, ETR1, EXG2, FAA2, FAA2-1, FAA4, FAB1,
FAD1, FAD2, FAS1, FAS2, FAV1, FAV3, FBA1, FBP1, FCR3, FCY24, FDH1, FDH3, FEN12, FET34, FET99, FGR13, FGR14, FGR22, FGR29, FGR34, FGR41, FGR43, FLC1, FLC2, FLC3,
FLO9, FMA1, FMO1, FMO2, FMP27, FOX2, FOX3, FRE10, FRE3, FRE7, FRP1, FRP2, FRP3, FTH1, FTR1, FTR2, FUM12, FUR4, GAL1, GAL102, GAL4, GAL7, GAP2, GAP6, GAT1,
GCA1, GCA2, GCN1, GCN4, GCS1, GCY1, GDB1, GDE1, GDH2, GDH3, GDI1, GDS1, GEF2, GFA1, GGA2, GIT1, GIT2, GIT3, GIT4, GLG2, GLK1, GLK4, GLN1, GLO1, GLO3,
GLY1, GND1, GPA2, GPM1, GPX1, GRE2, GRP2, GRR1, GRS1, GSC1, GSL1, GSL2, GSP1, GST2, GST3, GSY1, GTT13, GYP1, HAC1, HAK1, HAP3, HAP41, HAP43, HDA1, HEM1,
HEM13, HEM14, HEM15, HEM2, HEX1, HGC1, HGT1, HGT10, HGT13, HGT14, HGT16, HGT19, HGT2, HGT20, HGT3, HGT7, HGT8, HMI1, HMO1, HMX1, HNM4, HNT1, HNT2, HOF1, HOL2,
HOL4, HOM2, HOS1, HPA2, HRK1, HRT2, HSE1, HSP104, HSP31, HST2, HWP1, HXK2, HXT5, HYM1, HYR1, HYR3, HYR4, HYU1, ICL1, IDH1, IDP1, IDP2, IFD3, IFE1, IFE2,
IFF5, IFF6, IFF8, IFG3, IFH1, IFI3, IFK2, IFR1, IFU5, IML2, IMP1, INO4, INT1, IPK2, IPP1, IQG1, IRA2, IRO1, ISN1, IST2, JEN1, JEN2, KAR2, KEL1, KGD1,
KGD2, KIC1, KIN2, KIN3, KIP2, KIP4, KIS1, KNS1, KRE9, KSP1, LAG1, LAP3, LAP41, LCB2, LCB4, LDG3, LEM3, LEU4, LHS1, LIG4, LIP6, LPD1, LPT1, LRO1, LSC1,
LSC2, LSP1, LYS12, LYS142, LYS143, LYS9, MAL31, MBF1, MSC7, MDG1, MDH1, MDL1, MDN1, MDR1, MED15, MEP1, MEP2, MET13, MET15, MET6, MIG1, MIS11, MIT1, MKC1, MKK2,
MLC1, MLP1, MLS1, MNN12, MNN2, MNN21, MNN22, MNN24, MNT1, MODF, MOH1, MON2, MP65, MPT5, MRV1, MRV2, MSB1, MSB2, MSN4, MSO1, MTLA2, MUC1, MUP1, MUQ1, MYO1,
MYO2, MYO5, NAT5, NCE102, NCE103, NCP1, NCR1, NGT1, NIP100, NOT4, NPL3, NPL4, NPR1, NPR2, NTH1, OAC1, OFI1, OFR1, OLE1, OLE2, OPT1, OPT2, OPT3, OPT4, OPT7,
OPY2, OSH3, OST1, OXR1, OYE32, PAN1, PCK1, PCL7, PDB1, PDC11, PDC12, PDK2, PDX1, PEP1, PEP7, PEP8, PEX19, PEX2, PEX22, PEX5, PFK1, PFK26, PFY1, PGA10, PGA14,
PGA18, PGA22, PGA23, PGA26, PGA31, PGA32, PGA33, PGA38, PGA43, PGA44, PGA45, PGA52, PGA54, PGA55, PGA56, PGA59, PGA62, PGA63, PGA7, PGI1, PGM2, PHM7, PHO100, PHO112, PHO113,
PHO114, PHO13, PHO15, PHO8, PHO84, PHO85, PHO86, PHO88, PHO89, PHO91, PHR1, PHR2, PIL1, PIM1, PIN3, PIR1, PKC1, PKH2, PLB1, PLB3, PLB4.5, PLB5, PLC2, PLD1, PMA1,
PMC1, PMM1, PNP1, POR1, POS5, POT1, POT1-2, POX1-3, PPE1, PPH21, PPS1, PPT2, PR26, PRC3, PRD1, PRE1, PRE2, PRE3, PRE6, PRE8, PRE9, PRM9, PRN1, PRP8, PRX1,
PSD2, PST3, PTC4, PTC6, PTP3, PTR22, PUP1, PUP2, PUT1, PUT2, PXP2, PYC2, RAD16, RAD23, RAD32, RAD50, RAX2, RBE1, RBR2, RBT1, RBT5, RBT7, RCA1, RCE1, RCK2,
RCT1, RDH54, RDI1, REG1, REV3, RFG1, RFX2, RGA2, RGT1, RHD1, RHD2, RHD3, RHO1, RHO3, RHR2, RIB1, RIB3, RIB4, RIM1, RIM101, RME1, RNR1, RNR21, RNR22, RNY11,
ROB1, ROD1, RPN1, RPN10, RPN2, RPN3, RPN4, RPN5, RPN7, RPN8, RPO21, RPT1, RPT2, RPT4, RPT5, RPT6, RSN1, RSR1, RTA2, RTA3, SAH1, SAM2, SAM35, SAP8, SAP9,
SAP98, SAP99, SBP1, SCL1, SCT2, SCW11, SEC13, SEC2, SEC23, SEC24, SEC26, SEC3, SEC6, SEC61, SEC7, SEF1, SEO1, SET3, SFC1, SFH5, SFL2, SFT2, SGE1, SGT2, SHP1,
SIM1, SIN3, SIP5, SIT1, SIT4, SIZ1, SKI3, SKN1, SKO1, SKP1, SLA1, SLC1, KER1, SMF12, SMF3, SMP2, SMT3, SNF7, SNT1, SOD1, SOD4, SOL1, SOL3, SOU1, SPA2,
SPF1, SPO72, SPT14, SPT23, SRB1, SRB8, SRB9, SRT1, SRV2, SSA2, SSD1, SSN6, SSO2, SSU1, SSU81, STE24, STP1, STP2, STP4, STT3, STT4, SUL2, SUR2, SVF1, SWR1,
SYN8, SYS3, TAF145, TAL1, TCC1, TDH3, TEC1, TES15, TFC4, TFP1, TFS1, TGL99, THI13, THI20, THI4, THI6, TKL1, TNA1, TOM1, TOR1, TOS1, TPI1, TPK2, TPM2, TPO3,
TPO4, TPS1, TPS2, TRP99, TRR1, TRX1, TRY6, TSA1, TSA1B, TUB1, TUB2, TUS1, TVP18, UAP1, UBA1, UBC15, UBC4, UBC8, UBP13, UBP6, UCF1, UGA1, UGA11, UGA2, UGA32,
UGA4, UGP1, UGT51C1, UME6, UPC2, URA1, URA2, USO1, USO6, UTR2, VAM3, VCX1, VMA10, VMA2, VMA4, VMA5, VMA7, VPH1, VPH2, VPS1, VPS13, VPS21, VPS27, VPS53, VRP1,
VTC3, WAL1, WBP1, WOR2, WOR3, WOR4, WSC4, XOG1, YCK2, YCP4, YDC1, YKT6, YME1, YPT53, YUH2, YWP1, ZCF10, ZCF13, ZCF16, ZCF20, ZCF21, ZCF22, ZCF26, ZCF28, ZCF31,
ZCF38, ZCF39, ZCF7, ZDS1, ZNC1, ZRT2, ZWF1

RNA-seq analysis - WT vs TF Deletion (indirect evidence; PMID 31968241). Strain SN152. Condition: Grown in liquid YPD medium at 37°C for 2 hours in the presence of myriocin. Transcription factor gene deletion. Genes negatively regulated (1851):
AAF1, AAT1, AAT21, ABC1, ABG1, ABP1, ACC1, ACH1, ACO1, ACP12, ACS1, ACS2, ACT1, ADAEC, ADE12, ADH1, ADP1, ADR1, AFG1, AFG3, AGT1, AFT2, AGC1, AGE1, AGM1,
AGO1, AGP3, AHA1, AHP1, AHR1, AKL1, AKR1, ALD5, ALD6, ALG1, ALG6, ALK8, ALP1, ALR1, ALS4, ALS7, ALT1, AMO1, AMS1, AOX1, APC1, APE2, APE3, APG7, APL2,
APL4, APL5, APN1, APR1, APS3, APT1, ARA1, ARC15, ARC19, ARC35, ARC40, ARE2, ARF2, ARF3, ARG1, ARG5,6, ARG8, ARH2, ARL3, ARO1, ARO10, ARO2, ARO4, ARO7, ARO8,
ARO80, ARO9, ARP2, ARP3, ARP8, ARR3, ASG1, ASM3, ASN1, ASR1, ASR3, ATC1, ATF1, ATG1, ATO2, ATO5, ATO6, ATP1, ATP16, ATP2, ATP3, ATP5, ATP7, ATS1, ATX1,
AUR1, AUT7, AXL2, AYR1, BAS1, BAT21, BAT22, BBC1, BCR1, BCY1, BDF1, BEM2, BEM3, BFR1, BIG1, BIO2, BLM3, BLP1, BMH1, BMT8, BNI1, BNI4, BNR1, BOI2, BPH1,
BRG1, BTA1, BUD2, BUD5, BUD6, BUD7, BUL1, BUL4, BZZ1, C1_00210C_A, C1_00320W_A, C1_00420W_A, C1_00630W_A, C1_00660C_A, C1_00760W_A, C1_00820W_A, C1_00830W_A, C1_01040W_A, C1_01190C_A, C1_01210W_A, C1_01250W_A, C1_01290C_A, C1_01300W_A, C1_01340C_A, C1_01360C_A,
C1_01400C_A, C1_01590C_A, C1_01610C_A, C1_01630W_A, C1_01720C_A, C1_01750W_A, C1_01940C_A, C1_02000W_A, C1_02040C_A, C1_02060W_A, C1_02160W_A, ATG5, C1_02220C_A, C1_02240W_A, C1_02270C_A, C1_02320C_A, C1_02430C_A, C1_02760W_A, C1_02780W_A, C1_02800W_A, C1_02830W_A, C1_02850W_A, ATG17, C1_02970W_A, C1_03050W_A,
TCB3, C1_03270W_A, C1_03330C_A, C1_03360W_A, C1_03490W_A, C1_03510C_A, C1_03600W_A, C1_03620C_A, C1_03720C_A, C1_03870C_A, C1_03960C_A, C1_03990W_A, IFD1, C1_04030W_A, C1_04160C_A, C1_04200C_A, RPN13, C1_04280C_A, C1_04430C_A, C1_04460C_A, C1_04470C_A, C1_04560W_A, C1_04580C_A, C1_04700C_A, C1_04780C_A,
C1_04840C_A, C1_04860W_A, C1_04910C_A, C1_04930C_A, C1_04960C_A, C1_04970W_A, C1_05200C_A, C1_05370C_A, C1_05380C_A, C1_05440C_A, C1_05480C_A, C1_05660C_A, C1_05670W_A, C1_05750C_A, C1_05830W_A, C1_05930C_A, C1_05950C_A, C1_05970W_A, C1_05990C_A, C1_06160W_A, C1_06270W_A, C1_06340W_A, C1_06360W_A, C1_06390W_A, C1_06410W_A,
C1_06510C_A, C1_06530C_A, C1_06600W_A, C1_06870C_A, C1_06910C_A, C1_06980C_A, RTT102, C1_07090C_A, C1_07100C_A, C1_07390W_A, C1_07440W_A, C1_07480C_A, C1_07590C_A, C1_07660W_A, C1_07690C_A, C1_07780W_A, C1_07840W_A, C1_08110W_A, OSH2, C1_08490W_A, YPK1, C1_08610C_A, C1_08700W_A, C1_08770W_A, C1_08800W_A,
C1_08840W_A, C1_08900W_A, C1_09060C_A, C1_09070W_A, C1_09110W_A, MNN47, C1_09220W_A, C1_09310C_A, C1_09340C_A, EFR3, C1_09520C_A, C1_09540W_A, C1_09650W_A, RFA3, C1_09770W_A, C1_09840C_A, CUB1, C1_09980C_A, C1_10080W_A, C1_10090C_A, C1_10140C_A, C1_10230C_A, C1_10240C_A, C1_10320W_A, C1_10330C_A,
C1_10340W_A, C1_10350C_A, GPC1, C1_10560C_A, C1_10570C_A, C1_10580C_A, C1_10630C_A, TCB1, C1_10730W_A, C1_10810W_A, C1_10820C_A, C1_10890C_A, C1_11120C_A, C1_11150W_A, C1_11250W_A, C1_11510C_A, C1_11530C_A, C1_11610C_A, C1_11620W_A, C1_11770C_A, C1_11800C_A, C1_11860W_A, C1_11890W_A, C1_11920W_A, C1_11930W_A,
C1_12000C_A, C1_12070C_A, C1_12140W_A, C1_12240C_A, C1_12370W_A, C1_12400C_A, C1_12540W_A, C1_12660W_A, C1_12700W_A, C1_12710C_A, C1_12740W_A, RIB7, C1_12830C_A, C1_12840W_A, C1_12860C_A, C1_12900W_A, C1_12930C_A, C1_13250W_A, C1_13260W_A, C1_13270W_A, C1_13280C_A, C1_13430C_A, C1_13490C_A, C1_13590W_A, C1_13600W_A,
C1_13650C_A, C1_13790C_A, SMF13, ZMS1, C1_14030W_A, APL1, C1_14050C_A, C1_14060W_A, C1_14080W_A, C1_14090W_A, C1_14200W_A, C1_14320C_A, C1_14450C_A, RPN11, C1_14500C_A, C1_14630C_A, C2_00180C_A, C2_00350W_A, C2_00390C_A, C2_00510W_A, C2_00630C_A, C2_00640W_A, C2_00650W_A, C2_00700W_A, C2_00730C_A,
C2_00750W_A, C2_00790C_A, VPS54, C2_01220W_A, C2_01310W_A, RPN9, C2_01340W_A, ENT2, C2_01450C_A, C2_01540W_A, C2_01630W_A, C2_01660C_A, C2_01680C_A, C2_01690W_A, C2_01900C_A, C2_01920C_A, C2_01930C_A, C2_02020W_A, C2_02040W_A, C2_02110C_A, ZRT3, C2_02190C_A, ZRC1, C2_02260W_A, C2_02410W_A,
VAM6, C2_02490C_A, C2_02550C_A, C2_02580W_A, BNA32, C2_02660W_A, ECS3, C2_02910W_A, C2_02920W_A, BNA31, C2_03020C_A, C2_03110W_A, C2_03210W_A, C2_03260W_A, C2_03290W_A, C2_03340W_A, C2_03360W_A, C2_03500W_A, C2_03530W_A, C2_03550C_A, C2_03570C_A, C2_03630W_A, MNN42, C2_03760C_A, C2_03780C_A,
